A biochemical reaction

[Equation]
L-Glutamine + D-Fructose 6-phosphate <=> L-Glutamate + D-Glucosamine 6-phosphate

[Compounds]
- L-Glutamate (C00025, C5H9NO4)
- L-Glutamine (C00064, C5H10N2O3)
- D-Fructose 6-phosphate (C00085, C6H13O9P)
- D-Glucosamine 6-phosphate (C00352, C6H14NO8P)

[Substrate-product pairs]
- L-Glutamate / L-Glutamine (RC00010)
- D-Fructose 6-phosphate / D-Glucosamine 6-phosphate (RC00163)
- L-Glutamine / D-Glucosamine 6-phosphate (RC02752)

[Pathways]
- Alanine, aspartate and glutamate metabolism (map00250)
- Amino sugar and nucleotide sugar metabolism (map00520)
- Metabolic pathways (map01100)
- Biosynthesis of nucleotide sugars (map01250)

[Modules]
- UDP-GlcNAc biosynthesis, eukaryotes, Fru-6P => UDP-GlcNAc (M00892)
- UDP-GlcNAc biosynthesis, prokaryotes, Fru-6P => UDP-GlcNAc (M00909)
- UDP-MurNAc biosynthesis, Fru-6P => UDP-MurNAc (M00995)
- UDP-GalNAc biosynthesis, Fru-6P => UDP-GalNAc (M01002)

The reaction described above: L-glutamine:D-fructose-6-phosphate isomerase (deaminating)
KEGG reaction R00768
Also called: L-glutamine:D-fructose-6-phosphate aminotransferase (hexose isomerizing)

[Enzymes]
- 5.3.1.20 ribose isomerase (EC 2.6.1.16)

[Orthologs]
- glutamine---fructose-6-phosphate transaminase (isomerizing) (glmS, GFPT, K00820): human GFPT1, GFPT2; budding yeast GFA1, YMR084W; Arabidopsis GFAT; E. coli glmS

[Cross-references]
- RHEA: 13240
